MNXR97361: Dihydroxyacetone kinase

Reaction: H(+) (MNXM1) + ADP (MNXM40333) + dihydroxyacetone phosphate (MNXM77) = ATP (MNXM3) + dihydroxyacetone (MNXM460)
Mass and charge balanced.
Compounds:
- H(+) (MNXM1; mnx:PROTON), H, charge 1, SMILES [H+]
- ADP (MNXM40333; chebi:456216), C10H12N5O10P2, charge -3, SMILES NC1=NC=NC2=C1N=CN2[C@@H]1O[C@H](COP(=O)([O-])OP(=O)([O-])[O-])[C@@H](O)[C@H]1O
- dihydroxyacetone phosphate (MNXM77; chebi:57642), C3H5O6P, charge -2, SMILES O=C(CO)COP(=O)([O-])[O-]
- ATP (MNXM3; chebi:30616), C10H12N5O13P3, charge -4, SMILES NC1=NC=NC2=C1N=CN2[C@@H]1O[C@H](COP(=O)([O-])OP(=O)([O-])OP(=O)([O-])[O-])[C@@H](O)[C@H]1O
- dihydroxyacetone (MNXM460; chebi:16016), C3H6O3, charge 0, SMILES O=C(CO)CO
EC numbers: 2.7.1.29 (glycerone kinase)

The same reaction in each source database:
- BiGG DHAK (Dihydroxyacetone kinase): ADP C10H12N5O10P2 + Dihydroxyacetone phosphate + H+ = ATP C10H12N5O13P3 + Dihydroxyacetone
- BiGG HMR_7755 (ATP:Glycerone Phosphotransferase): H+ + ADP C10H12N5O10P2 + Dihydroxyacetone phosphate = Dihydroxyacetone + ATP C10H12N5O13P3
- KEGG R01011 (ATP:glycerone phosphotransferase): ATP + Glycerone <=> ADP + Glycerone phosphate
- MetaCyc GLYCERONE-KINASE-RXN: dihydroxyacetone + ATP => H+ + glycerone phosphate + ADP
- Rhea 15773: dihydroxyacetone + ATP = dihydroxyacetone phosphate + ADP + H(+)
- SABIO-RK 1303: ATP + Dihydroxyacetone = Glycerone phosphate + ADP
- ModelSEED rxn00744 (ATP:glycerone phosphotransferase; Dihydroxyacetone kinase 1; R01011; acetol kinase; acetol kinase (phosphorylating); dihydroxyacetone kinase; glycerone kinase): ATP + Glycerone = ADP + H+ + Glycerone-phosphate
- VMH DHAK: ATP + glycerone => h + ADP + Dihydroxyacetone phosphate
- VMH HMR_7755: ATP + glycerone => h + ADP + Dihydroxyacetone phosphate
